L-xylo-hex-3-ulono-1,4-lactone (cpd24406) in ModelSEED biochemistry

formula C6H8O6, charge 0, mass 176.0; SMILES O=C1O[C@H]([C@@H](O)CO)C(=O)C1O; InChIKey PJBQWWHYTVYMLO-LZUUPNLKSA-N

Synonyms: L-xylo-hex-3-ulonolactone; L-xylo-hexulonolactone

MetaCyc CPD-329

Formed in:
- O2 + L-Gulonolactone => H2O2 + L-xylo-hex-3-ulono-1,4-lactone (rxn20008)
Consumed in:
- L-xylo-hex-3-ulono-1,4-lactone <=> L-Ascorbate + H+ (rxn25147)